CTSH (cathepsin H)
Signalling relations curated in SPIKE. Organism: Homo sapiens.

Member of: Cathepsin B-related (family)
Downstream: CTSH activates (+) BID by proteolytic processing [Cirman 2004, PMID 14581476]
Interacts with: CSTA (IP) [PMID 16189514]; RGS2 (Y2H) [PMID 16169070]; BAG6 (Y2H) [PMID 16169070]